Reaction: Canavanine <-> CO2 + 2-(3-Aminopropoxy)guanidine (SABIO-RK)

Escherichia coli: arginine decarboxylase (EC 4.1.1.19). Source: Argenine decarboxylase from Escherichia coli. I. Purification and specificity for substrates and coenzyme (PMID 4870599).
  Canavanine => 2-(3-Aminopropoxy)guanidine + CO2; pH 5.25, 37 °C; Km(Canavanine) 0.0012 M, concentration(Canavanine) 0.0005 to 0.01 M